Pathway figure: Factors affecting the suppression and promotion of chromosomal translocations between short segments of homology in CAN1, LYP1 and ALP1 in cells lacking Sgs1
Paper: Differential genetic interactions between Sgs1, DNA-damage checkpoint components and DNA repair factors in the maintenance of chromosome stability. Lillian Doerfler, et al. Genome Integr. 2011;2:8-8. PMC3231943, F2
Text mining of the figure suggests these Homo sapiens genes: PIF1

Caption: Factors affecting the suppression and promotion of chromosomal translocations between short segments of homology in CAN1, LYP1 and ALP1 in cells lacking Sgs1. In the absence of Sgs1, translocations between CAN1, LYP1 and ALP1 (referred to as C/L/A) are independently suppressed by the checkpoint components Mec3 and Tel1 (shown in red font), as suggested by the synergistic increases in the GCR rate and the C/L/A translocation rate of the sgs1Δ mutant upon deletion of MEC3 (sgs1Δ mec3Δ) and subsequently TEL1 (sgs1Δ mec3Δ tel1Δ). If Mec3 is absent (sgs1Δ mec3Δ), C/L/A translocations form through a pathway that requires Mec1, Dun1 and homologous recombination (HR) factors (shown in green font), especially Rad52 and Rad59. Mec1 most likely promotes translocations by inhibiting de novo telomere additions by regulating Pif1 and Cdc13. In addition to mutagenic repair that leads to C/L/A translocations, other types of mutagenic repair (e.g., translocations between other genes, de novo telomere additions, deletions, insertions, inversions) and most likely also nonmutagenic repair products are formed. If, in addition to Mec3, Tel1 is also absent (e.g., sgs1Δ mec3Δ tel1Δ), an even greater number of DNA lesions are channeled through the Mec1-dependent, C/L/A-promoting pathway. In contrast to dun1Δ, the chk1Δ mutation does not lead to a significant GCR rate increase in the sgs1Δ mec3Δ mutant and does not inhibit C/L/A translocation formation. Possibly, the inability to regulate cell cycle progression in the absence of Chk1 leads to increased formation of inviable GCRs. Dotted lines indicate events that occur in the absence of the protein from which the arrow originates; full lines indicate events that occur in the presence of the protein.
